L-Arginino-succinic acid = L-Arginine + Fumaric acid ( Citrate cycle )

Organism: Homo sapiens
Source: INOH (Pathway Commons 12) MI0020222

Steps:

Step 1. Lyase process
L-Arginine + Fumaric acid <=> L-Arginino-succinic acid
Compartment: cell
Catalyst: ASL
Where:
  L-Arginino-succinic acid = (N(omega)-L-arginino)succinic acid
Follows, from another pathway: (S)-Malic acid = Fumaric acid + H2O ( Citrate cycle ); Succinic acid + Ubiquinone = Fumaric acid + Ubiquinol ( Citrate cycle )

Participating genes (1): ASL